Causal activity model. Organism: Saccharomyces cerevisiae S288C.

1. protein tyrosine/serine/threonine phosphatase activity, enabled by MSG5 [direct assay: PMID 8306972]
   part of: negative regulation of cell integrity MAPK cascade (input FUS3) [PMID 8306972]; negative regulation of cell integrity MAPK cascade (input FUS3) [PMID 8306972]

2. protein tyrosine/serine/threonine phosphatase activity, enabled by MSG5 [direct assay: PMID 8306972]
   part of: negative regulation of cell integrity MAPK cascade (part of fungal-type cell wall organization or biogenesis; input SLT2) [PMID 10625705, PMID 14703512]

Gene products: FUS3, MSG5, SLT2

Model: enabled by MSG5 Scer